Ammonia
Monopterus albus, Comparative Toxicogenomics Database, MeSH D000641

Ammonia results in decreased expression of mRNA:
- SLC12A2 (PMID 24069137)

Ammonia results in decreased expression of protein:
- SLC12A2 (PMID 24069137)
